Variant: STK11 mutation
KEGG variant 6794v1, Homo sapiens
Type: Loss of function
Gene: STK11  serine/threonine kinase 11

## Variations
mutations; OmimVar: 602216

## Networks
mTOR signaling (nt06522)

## Diseases
Peutz-Jeghers syndrome (H00666)

## References
Kuwada SK and Burt R. A rationale for mTOR inhibitors as chemoprevention agents in Peutz-Jeghers syndrome. Fam Cancer 10:469-72 (2011) doi:10.1007/s10689-011-9471-9
